Candidate Mus musculus genes, from OCR of the figure and alias matching: Om, Il6, oe

Caption: Dihydromyricetin (DHM) downregulated interleukin-6 (IL-6) expression by antagonizing phosphorylation of c-KIT, thereby preventing osteogenic differentiation of human valvular interstitial cells.
Paper: Dihydromyricetin ameliorates osteogenic differentiation of human aortic valve interstitial cells by targeting c-KIT/interleukin-6 signaling pathway. Shaoshao Zhang, et al. Front Pharmacol. 2022;13:932092. PMC9393384, F6
Pathway figure: Dihydromyricetin ameliorates osteogenic differentiation of human aortic valve interstitial cells by targeting c-KIT/interleukin-6 signaling pathway
